Breast cancer risk accumulation starts early – Prevention must also
Breast cancer risk accumulation starts early – Prevention must also. Graham A Colditz, et al. Breast Cancer Res Treat. ;145(3):567-579. PMC4079839, F1

A model for the development of invasive breast cancer (IBC) from normal terminal ductal-lobular units (TDLU) of the breast: In the upper pathway, atypical lobular hyperplasia (ALH)—a type of proliferative benign breast disease—is followed by lobular carcinoma in situ (LCIS) and IBC. In the lower pathway, columnar cell hyperplasia (CCH) progresses to atypical ductal hyperplasia (ADH)—a higher risk type of proliferative benign breast disease—and then to ductal carcinoma in situ (DCIS) and IBC.
